Acetylglucosamine
Mammalia, Comparative Toxicogenomics Database, MeSH D000117

Acetylglucosamine results in increased activity of protein:
- PPARA (PMID 18812576)
